Pathway figure: MicroRNAs in the Onset of Schizophrenia
Paper: MicroRNAs in the Onset of Schizophrenia. Kristen T. Thomas, et al. Cells. 2021 Oct;10(10):2679. PMC8534348, F1
Text mining of the figure suggests these Mus musculus genes: Dgcr8, Drosha, Dicer1

Caption: Overview of the miRNA pathway and its dysregulation in 22q11DS and idiopathic SCZ. The miRNA pathway begins when transcription produces a pri-miRNA, which undergoes sequential processing into a pre-miRNA by the Microprocessor and DICER to produce a mature miRNA. The mature miRNA is then loaded into an AGO protein complex to produce an active RNA-silencing complex (RISC), which binds to mRNAs containing complementary sequences and promotes mRNA degradation and/or inhibits protein synthesis. Current models of 22q11DS, which is associated with elevated SCZ risk, suggest that DGCR8 haploinsufficiency impairs Microprocessor activity, leading to widespread downregulation of miRNAs. In contrast, several studies suggest that several components of the miRNA pathway (i.e., DGCR8, DROSHA, and DICER1 mRNAs) are upregulated in idiopathic SCZ. Furthermore, in patients with idiopathic SCZ, overrepresentation of CNVs affecting miRNA genes (outside of the 22q11.2 region) and dysregulated miRNA levels in postmortem brain suggest that both up- and downregulation of miRNAs may contribute to SCZ risk. Abbreviations: AGO, Argonaute protein; CNV, copy number variant; RNA pol II, RNA polymerase II.
